Pathway: L-histidine degradation into L-glutamate
Organism: Bacillus velezensis (strain DSM 23117 / BGSC 10A6 / LMG 26770 / FZB42) (Bacillus amyloliquefaciens subsp. plantarum)

Class: Amino-acid degradation

Sub-pathway: N-formimidoyl-L-glutamate from L-histidine
Step 1 of 3: Histidine ammonia-lyase, gene hutH (RBAM_036410), UniProt A7ZAE4, EC 4.3.1.3
  L-histidine = trans-urocanate + NH4(+) [RHEA:21232]
  Location: Cytoplasm
  Evidence for the pathway: by sequence model
Step 2 of 3: Urocanate hydratase, gene hutU (RBAM_036420), UniProt A7ZAE5, EC 4.2.1.49
  4-imidazolone-5-propanoate = trans-urocanate + H2O [RHEA:13101]
  Cofactors: NAD(+)
  Location: Cytoplasm
  Function: Catalyzes the conversion of urocanate to 4-imidazolone-5-propionate.
  Evidence for the pathway: by sequence model
Step 3 of 3: Imidazolonepropionase, gene hutI (RBAM_036430), UniProt A7ZAE6, EC 3.5.2.7
  4-imidazolone-5-propanoate + H2O = N-formimidoyl-L-glutamate [RHEA:23660]
  Cofactors: Zn(2+), Fe(3+)
  Location: Cytoplasm
  Evidence for the pathway: by sequence model
